Transcriptional regulatory protein RcsA (rcsA, b1951, UniProt P0DMC9)

Organism: Escherichia coli K-12 MG1655
General function: transcription, DNA-templated
Specific function: Component of the Rcs signaling system, which controls transcription of numerous genes. Binds, with RcsB, to the RcsAB box to regulate expression of genes involved in colanic acid capsule synthesis.

Gene Ontology:
Function: DNA binding; sequence-specific DNA binding transcription factor activity; signal transducer activity; transcription, DNA-templated